EC 3.2.1.73: licheninase (BRENDA) (part 10 of 15)
Reaction: beta-D-glucopyranosyl-(1-3)-beta-D-glucopyranosyl-(1-3)-beta-D-glucopyranosyl-(1-4)-beta-D-glucopyranosyl-(1-3)-beta-D-glucopyranose + 4 H2O = 5 beta-D-glucopyranose

Subunits (continued):
- x * 33500, SDS-PAGE, recombinant enzyme with His-tag; Hordeum vulgare [Stewart 2001]
- x * 33700; Rhizomucor miehei, Rhizopus microsporus var. microsporus [Chaari 2019]
- x * 34600; Paecilomyces sp. 'thermophila' [Chaari 2019]
- x * 35000, recombinant enzyme, SDS-PAGE; Acetivibrio thermocellus [Schimming 1991]
- x * 38500, SDS-PAGE, x * 31923, calculated; Paecilomyces sp. 'thermophila' [Hua 2010]
- x * 39960, SDS-PAGE; Thermotoga maritima [Khan 2007]
- x * 40000, SDS-PAGE; Paenibacillus sp. X4 [Baek 2017]
- x * 40700; Rasamsonia emersonii [Chaari 2019]
- x * 41561, calculated, x * 40000, SDS-PAGE; Paenibacillus sp. [Na 2015]
- x * 44000, SDS-PAGE; Paenibacillus barengoltzii [Zhang 2017]
- x * 44700; Malbranchea cinnamomea [Chaari 2019]
- x * 45133, sequence calculation, x * 41694, recombinant enzyme without signal peptide, SDS-PAGE; uncultured microorganism [Kim 2014]
- x * 45170, calculated, x * 60000-80000, SDS-PAGE of recombinant enzyme, x * 48000, SDS-PAGE after Endo H treatment; Bispora sp. [Luo 2010]
- x * 52000; Laetiporus sulphureus var. miniatus [Chaari 2019]
- x * 52000, recombinant enzyme, SDS-PAGE, x * 48000, about, sequence calculation; Aspergillus fumigatus [Bernardi 2018]
- x * 55000, SDS-PAGE; Bacillus subtilis [Jung 2010]
- x * 62600, about, recombinant enzyme, sequence calculation; uncultured bacterium [Schroeder 2018]
- x *32000, SDS-PAGE; Aspergillus niger [Elgharbi 2013]
- dimer (2 * 26000, SDS-PAGE); Laetiporus sulphureus [Hong 2009]
- monomer; Paecilomyces sp. 'thermophila', Paecilomyces sp. (in: Eurotiomycetes) [Cheng 2014a]
- monomer (1 * 27000, recombinant mature circular enzyme variant LicA-C1 without intein sequences, SDS-PAGE); Bacillus licheniformis [van Lieshout 2012]
- monomer (1 * 28000, enzyme I, SDS-PAGE); Hordeum vulgare [Woodward 1982]
- monomer (1 * 28000, enzyme II, SDS-PAGE); Hordeum vulgare [Woodward 1982]
- monomer (1 * 30000, isozyme EG1, SDS-PAGE, 1 * 50000, isozyme EG2, SDS-PAGE); Bacillus licheniformis [Chaari 2012]
- monomer (1 * 31000, SDS-PAGE); Oryza sativa [Akiyama 1998]
- monomer (1 * 34400, SDS-PAGE); Thermoascus aurantiacus [Yan 2018]
- monomer (1 * 35200, SDS-PAGE); Fibrobacter succinogenes [Erfle 1988]
- monomer (1 * 35400, SDS-PAGE, 1 * 31564, sequence calculation); Rhizomucor miehei [Tang 2012]
- monomer (1 * 38600, SDS-PAGE); Paecilomyces sp. (in: Eurotiomycetes) [Yang 2008]
- monomer (1 * 44700, SDS-PAGE); Malbranchea cinnamomea [Yang 2014]
- trimer (3 * 25000, SDS-PAGE); Bacillus pumilus [Elgharbi 2017]

Molecular weight:
- 12000 Da (discrepancy between molecular weight determined by gel filtration and low speed equilibrium sedimentation is probably due to a moderate interaction between the enzyme and the Sephadex polmer, gel filtration); Bacillus pumilus [Suzuki 1976]
- 20000 Da (x * 20000, SDS-PAGE); Penicillium sp. 'occitanis' [Chaari 2014]
- 239000 Da (x * 239000, about, sequence calculation, x * 25000, recombinant His-tagged enzyme, SDS-PAGE); Paenibacillus sp. [Cheng 2014b]
- 24000 Da (x * 24000, SDS-PAGE); Bacillus subtilis [McCleary 1988]
- 24000 Da (x * 24000, recombinant enzyme, SDS-PAGE); Bacillus subtilis [Masilamani 2013]
- 24000 Da (x * 26900, about, sequence calculation, x * 24000, recombinant enzyme, SDS-PAGE); Bacillus tequilensis [Wang 2014]
- 25000 Da (SDS-PAGE); Bacillus subtilis [Apiraksakorn 2008]
- 25000 Da (x * 239000, about, sequence calculation, x * 25000, recombinant His-tagged enzyme, SDS-PAGE); Paenibacillus sp. [Cheng 2014b]
- 25300 Da (SDS-PAGE); Bacillus subtilis [Fu 2008]
- 26000 Da (2 * 26000, SDS-PAGE); Laetiporus sulphureus [Hong 2009]
- 26000 Da (x * 26000, SDS-PAGE); Bacillus sp. (in: Bacteria) [Borriss 1981a]
- 26800 Da (x * 26800, about, sequence calculation); Bacillus sp. (in: Bacteria) [Kim 2013]
- 26900 Da (x * 26900, about, sequence calculation, x * 24000, recombinant enzyme, SDS-PAGE); Bacillus tequilensis [Wang 2014]
- 27000 Da (1 * 27000, recombinant mature circular enzyme variant LicA-C1 without intein sequences, SDS-PAGE); Bacillus licheniformis [van Lieshout 2012]
- 27000 Da (discrepancy between molecular weight determined by gel filtration and low speed equilibrium sedimentation is probably due to a moderate interaction between the enzyme and the Sephadex polmer, low speed sedimentation without reaching equilibrium); Bacillus pumilus [Suzuki 1976]
- 27000 Da (x * 27000, recombinant enzyme, SDS-PAGE); Orpinomyces sp. [Chen 1997]
- 27470 Da (x * 27470, sequence calculation. x * 45000, recombinant tagged enzyme, SDS-PAGE); Bacillus altitudinis [Mao 2013]
- 27500 Da (x * 27500, enzyme inactivated by epoxyalkyl beta-D-oligoglucosides); Bacillus subtilis [Hoj 1989]
- 27700 Da (enzyme I, ultracentrifugation); Hordeum vulgare [Woodward 1982]
- 27900 Da (SDS-PAGE); Aspergillus niger [Chen 2006]
- 27929 Da (x * 27929, calculation from nucleotide sequence); Orpinomyces sp. [Chen 1997]
- 28000 Da (1 * 28000, enzyme I, SDS-PAGE); Hordeum vulgare [Woodward 1982]
- 28000 Da (1 * 28000, enzyme II, SDS-PAGE); Hordeum vulgare [Woodward 1982]
- 28000 Da (recombinant enzyme with a six-His tag at the N terminus, SDS-PAGE); Bacillus licheniformis [Teng 2006]
- 28000 Da (x * 28000, about, recombinant catalytic domain, SDS-PAGE); Acetivibrio thermocellus [Zhang 2014]
- 28000 Da (x * 28000, recombinant enzyme, SDS-PAGE, x * 96000, recombinant CotA-BglS chimeric mutant enzyme, SDS-PAGE); Bacillus subtilis [Furtado 2013]
- 29000 Da (SDS-PAGE); Fibrobacter succinogenes [Liu 2007]
- 29000 Da (x * 29000, SDS-PAGE); Brevibacillus brevis [Louw 1993]
- 30000 Da (1 * 30000, isozyme EG1, SDS-PAGE, 1 * 50000, isozyme EG2, SDS-PAGE); Bacillus licheniformis [Chaari 2012]
- 30000 Da (x * 30000, SDS-PAGE); Hordeum vulgare, Triticum aestivum [Yamashita 1985, Lai 1993]
- 31000 Da (1 * 31000, SDS-PAGE); Oryza sativa [Akiyama 1998]
- 31000 Da (SDS-PAGE); Bacteroides ovatus, Bacteroides uniformis [Beckmann 2006]
- 31000 Da (gel filtration); Thermoascus aurantiacus [Yan 2018]
- 31564 Da (1 * 35400, SDS-PAGE, 1 * 31564, sequence calculation); Rhizomucor miehei [Tang 2012]
- 31690 Da (mass spectrometry); Paecilomyces sp. (in: Eurotiomycetes) [Yang 2008]
- 31923 Da (x * 38500, SDS-PAGE, x * 31923, calculated); Paecilomyces sp. 'thermophila' [Hua 2010]
- 32000 Da (gel filtration); Oryza sativa [Akiyama 1998]
- 32085 Da (x * 32085, calculation from nucleotide sequence); Hordeum vulgare [Jensen 1996]
- 33500 Da (x * 33500, SDS-PAGE, recombinant enzyme with His-tag); Hordeum vulgare [Stewart 2001]
- 33700 Da (gel filtration); Rhizomucor miehei [Tang 2012]
- 33730 Da (mass spectrometry); Rhizopus microsporus [Celestino 2006]
- 33800 Da (enzyme II, ultracentrifugation); Hordeum vulgare [Woodward 1982]
- 34000 Da (SDS-PAGE); Bacillus licheniformis [Teng 2007]
- 34600 Da (gel filtration); Paecilomyces sp. (in: Eurotiomycetes) [Yang 2008]
- 35000 Da (x * 35000, recombinant enzyme, SDS-PAGE); Acetivibrio thermocellus [Schimming 1991]
- 35200 Da (1 * 35200, SDS-PAGE); Fibrobacter succinogenes [Erfle 1988]
- 35400 Da (1 * 35400, SDS-PAGE, 1 * 31564, sequence calculation); Rhizomucor miehei [Tang 2012]
- 36500 Da (SDS-PAGE); Rhizopus microsporus [Celestino 2006]
- 37200 Da (gel filtration); Fibrobacter succinogenes [Erfle 1988]
- 38500 Da (x * 38500, SDS-PAGE, x * 31923, calculated); Paecilomyces sp. 'thermophila' [Hua 2010]
- 38600 Da (1 * 38600, SDS-PAGE); Paecilomyces sp. (in: Eurotiomycetes) [Yang 2008]
- 40000 Da; Paenibacillus sp. [Na 2015]
- 41561 Da; Paenibacillus sp. [Na 2015]
- 41694 Da (x * 45133, sequence calculation, x * 41694, recombinant enzyme without signal peptide, SDS-PAGE); uncultured microorganism [Kim 2014]
- 44700 Da (1 * 44700, SDS-PAGE); Malbranchea cinnamomea [Yang 2014]
- 45000 Da (x * 27470, sequence calculation. x * 45000, recombinant tagged enzyme, SDS-PAGE); Bacillus altitudinis [Mao 2013]
- 45133 Da (x * 45133, sequence calculation, x * 41694, recombinant enzyme without signal peptide, SDS-PAGE); uncultured microorganism [Kim 2014]
- 45170 Da (x * 45170, calculated, x * 60000-80000, SDS-PAGE of recombinant enzyme, x * 48000, SDS-PAGE after Endo H treatment); Bispora sp. [Luo 2010]
- 46900 Da (gel filtration); Malbranchea cinnamomea [Yang 2014]
- 48000 Da (x * 45170, calculated, x * 60000-80000, SDS-PAGE of recombinant enzyme, x * 48000, SDS-PAGE after Endo H treatment); Bispora sp. [Luo 2010]
- 50000 Da (1 * 30000, isozyme EG1, SDS-PAGE, 1 * 50000, isozyme EG2, SDS-PAGE); Bacillus licheniformis [Chaari 2012]
- 52000 Da (gel filtration); Laetiporus sulphureus [Hong 2009]
- 55000 Da (SDS-PAGE); Clostridium perfringens [Beckmann 2006]
- 55000 Da (isozyme EG2, native PAGE); Bacillus licheniformis [Chaari 2012]
- 55000 Da (x * 55000, SDS-PAGE); Bacillus subtilis [Jung 2010]
- 60000 Da (SDS-PAGE); Streptococcus equinus [Beckmann 2006]
- 60600 Da (calculated mass); uncultured microorganism [Chang 2011]
- 63000 Da (SDS-PAGE); Enterococcus faecium [Beckmann 2006]
- 64120 Da (gel filtration); Thermomonospora sp. [Anish 2007]
- 64240 Da (calculated from amino acid sequence); Thermomonospora sp. [Anish 2007]
- 64500 Da (SDS-PAGE); Thermomonospora sp. [Anish 2007]
- 66730 Da (MALDI-TOF mass spectrometry); Thermomonospora sp. [Anish 2007]
- 75000 Da (PAGE and gel filtration); Bacillus pumilus [Elgharbi 2017]
- 90000 Da (SDS-PAGE, J2 is composed of three protein subunits of 40, 32 and 18 kDa); Bacillus subtilis [Apiraksakorn 2008]
- 96000 Da (x * 28000, recombinant enzyme, SDS-PAGE, x * 96000, recombinant CotA-BglS chimeric mutant enzyme, SDS-PAGE); Bacillus subtilis [Furtado 2013]

pH optimum:
- amino acid residues at positions 56 and 263 are important in determining optimal pH activity; Paecilomyces sp. 'thermophila' [Jia 2012]
- 1.5 (three activity peaks at pH 1.5, 3.5, and 5.0. At pH 1.5, 61% of the activity at pH 5.0); Bispora sp. [Luo 2010]
- 10; Malbranchea cinnamomea [Yang 2014, Chaari 2019]
- 2; Trichoderma koningii [Wang 2007]
- 3; Penicillium sp. 'occitanis' [Chaari 2014, Chaari 2019]
- 3.5 (three activity peaks at pH 1.5, 3.5, and 5.0. At pH 3.5, 91% of the activity at pH 5.0); Bispora sp. [Luo 2010]
- 3.6-5.6; Aspergillus niger [Chen 2006]
- 4; Streptococcus equinus, Laetiporus sulphureus, Laetiporus sulphureus var. miniatus [Beckmann 2006, Hong 2009, Chaari 2019]
- 4 (two optima at pH 4 and 6.5); Enterococcus faecium, Bacteroides ovatus [Beckmann 2006]
- 4 (two optima at pH 4.0 and 6.3); Clostridium perfringens [Beckmann 2006]
- 4-5; Rhizopus microsporus, Rhizopus microsporus var. microsporus [Celestino 2006, Chaari 2019]
- 4.5; Oryza sativa [Akiyama 1998]
- 4.5 (wild type, mutant H300P); Hordeum vulgare [Stewart 2001]
- 4.8; Rasamsonia emersonii [Chaari 2019]
- 5; Hordeum vulgare, Bacillus subtilis, uncultured microorganism, Aspergillus niger, Paenibacillus sp. X4, Bacillus velezensis, Aspergillus fumigatus [Yamashita 1985, Fu 2008, Chang 2011, Elgharbi 2013, Baek 2017, Goldenkova-Pavlova 2018, Chaari 2019, Bernardi 2018]
- 5 (assay at); Fibrobacter succinogenes [Huang 2012]
- 5 (isozyme EG1); Bacillus licheniformis [Chaari 2012]
- 5 (mutant D56G/D221G/C263S); Paecilomyces sp. 'thermophila' [Jia 2012]
- 5 (mutant K142N/Q203L/N214D); Bacillus altitudinis [Mao 2016a, Mao 2016b]
- 5 (three activity peaks at pH 1.5, 3.5, and 5.0. Maximum activity at pH 5.0); Bispora sp. [Luo 2010]
- 5 (wild-type and mutant E11L); Fibrobacter succinogenes [Chen 2010]
- 5.5; Rhizomucor miehei [Tang 2012, Chaari 2019]
- 5.5 (mutant C263S); Paecilomyces sp. 'thermophila' [Jia 2012]
- 5.5-6; Niallia circulans [Borriss 1981b]
- 5.6; Bacillus licheniformis [Goldenkova-Pavlova 2018]
- 5.6 (recombinant enzyme); Bacillus licheniformis [Teng 2006]
- 5.6-6.6; Bacillus amyloliquefaciens [Borriss 1989]
- 5.6-6.6 (hybrid beta-glucanase enzyme H1 which contains the 107 amino-terminal residues of mature Bacillus amyloliquefaciens beta-glucanase and the 107 carboxyl-terminal amino acid residues of Bacillus beta-glucanase); Paenibacillus macerans [Borriss 1989]
- 5.8-6.2; Orpinomyces sp. [Chen 1997]
- 5.8-6.3; Fibrobacter succinogenes [Erfle 1988]
- 6; Bacillus subtilis, Bacillus tequilensis, Neocallimastix patriciarum, Bacillus sp. (in: Bacteria), uncultured microorganism, Paenibacillus barengoltzii, Bacillus pumilus, Bacillus altitudinis, Bacillus amyloliquefaciens, Niallia circulans, Bacillus sp. SJ-10, Fibrobacter succinogenes, Paenibacillus barcinonensis, Acetivibrio thermocellus, Thermoascus aurantiacus, Orpinomyces sp. PC-2 [Apiraksakorn 2008, Wang 2014, Hung 2012, Kim 2013, Kim 2014, Zhang 2017, Elgharbi 2017, Goldenkova-Pavlova 2018, Yan 2018, Chaari 2019]
- 6 (assay at); uncultured bacterium [Schroeder 2018]
- 6 (mutant D56G); Paecilomyces sp. 'thermophila' [Jia 2012]
- 6 (mutant N31C/T187C/P102C/N125C); Bacillus tequilensis [Niu 2016b]
- 6 (recombinant enzyme); Bacillus licheniformis, Bacillus altitudinis [Teng 2007, Mao 2013]
- 6 (recombinant mutant chimeric laccase/beta-1,3-1,4-glucanase enzyme, substrate lichenan); Bacillus subtilis [Furtado 2013]
- 6-7; Bacillus sp. (in: Bacteria), Bacillus amyloliquefaciens, Paenibacillus polymyxa [Borriss 1981a, Borriss 1981b, Borriss 1989]
- 6-7 (assay at); Fibrobacter succinogenes [Liu 2012]
- 6-7 (recombinant proteins); Fibrobacter succinogenes [Wen 2005]
- 6-7 (wild-type); Bacillus altitudinis [Mao 2016b]
- 6-7.5; Paenibacillus macerans [Borriss 1989]
- 6-8; Paenibacillus macerans [Borriss 1981b]
- 6-8 (wild type); Fibrobacter succinogenes [Wen 2005]
- 6.2; Paenibacillus sp. [Cheng 2014b]
- 6.3 (two optima at pH 4.0 and 6.3); Clostridium perfringens [Beckmann 2006]
- 6.4; Bacillus subtilis [Goldenkova-Pavlova 2018]
- 6.4 (wild-type); Bacillus subtilis [Pei 2015]
- 6.5; Bacillus subtilis, Bacillus amyloliquefaciens, Streptococcus equinus, Neocallimastix patriciarum, Bacillus licheniformis, Bacillus tequilensis, Paenibacillus polymyxa [Borriss 1981b, Olsen 1991, Beckmann 2006, Apiraksakorn 2008, Hung 2012, Niu 2014, Gao 2016, Niu 2016b, Goldenkova-Pavlova 2018, Yuan 2020]
- 6.5 (recombinant enzyme); uncultured Paecilomyces [Ali 2019]
- 6.5 (two optima at pH 4 and 6.5); Enterococcus faecium, Bacteroides ovatus [Beckmann 2006]
- 6.5 (wild-type); Bacillus tequilensis [Niu 2016b]
- 6.5-7; Bacillus subtilis [McCleary 1988]
- 6.5-7.5; Bacillus subtilis [Borriss 1981b]
- 6.6; Thermotoga maritima [Khan 2007]
- 6.6 (mutants T113S, N157D); Bacillus subtilis [Pei 2015]
- 7; Bacillus pumilus, Paenibacillus polymyxa, Thermomonospora sp., Paecilomyces sp. (in: Eurotiomycetes), Paecilomyces sp. 'thermophila', Acetivibrio thermocellus, Saccharophagus degradans, Bacillus subtilis, Paenibacillus macerans, Rhodothermus marinus [Suzuki 1976, Cho 2006, Anish 2007, Yang 2008, Hua 2010, Luo 2014, Lafond 2016, Goldenkova-Pavlova 2018, Chaari 2019]
- 7 (isozyme EG2); Bacillus licheniformis [Chaari 2012]
- 7 (mutant M44V/N53H); Bacillus subtilis [Pei 2015]
- 7 (wild-type enzyme and mutant D221G); Paecilomyces sp. 'thermophila' [Jia 2012]
- 7-8; Brevibacillus laterosporus [Borriss 1981b]
- 7-8 (hybrid enzyme H2 which consists of the 105 amino-terminal residues from the Bacillus macerans enzyme and the carboxyl-terminal 107 amino acids from Bacillus amyloliquefaciens); Bacillus amyloliquefaciens, Paenibacillus macerans [Borriss 1981b]
- 7.5; Bacillus velezensis [Niu 2016a, Goldenkova-Pavlova 2018]
- 7.6; Bacillus subtilis, Bacillus amyloliquefaciens [Olsen 1991]
- 8; Bacillus subtilis, Acetivibrio thermocellus [Jung 2010, Masilamani 2013, Goldenkova-Pavlova 2018]
- 8 (assay at); Acetivibrio thermocellus [Tyurin 2015]
- 8-10; Brevibacillus brevis [Louw 1993]
- 8-9; Acetivibrio thermocellus [Schimming 1991, Zhang 2014]
- 8.5; Bacillus pumilus, Acetivibrio thermocellus [Borriss 1981b, Fernandes 2016]
- 8.5 (assay at); Zobellia galactanivorans [Labourel 2014]

References:
[Hoj 1989] Hoj, P.B.; Rodriguez, E.B.; Stick, R.V.; Stone, B.A. Differences in active site structure in a family of beta-glucan endohydrolases deduced from the kinetics of inactivation by epoxyalkyl beta-oligoglucosides (1989), J. Biol. Chem., 264, 4939-4947.
[Erfle 1988] Erfle, J.D.; Teather, R.M.; Wood, P.J.; Irvin, J.E. Purification and properties of a 1,3-1,4-beta-D-glucanase (lichenase, 1,3-1,4-beta-D-glucan 4-glucanohydrolase, EC 3.2.1.73) from Bacteroides succinogenes cloned in Escherichia coli (1988), Biochem. J., 255, 833-841.
[McCleary 1988] McCleary, B.V. Lichenase from Bacillus subtilis (1988), Methods Enzymol., 160, 572-575.
[Yamashita 1985] Yamashita, H.; Hayase, F.; Kato, H. beta-Glucanases in malt that form insoluble material (1985), Agric. Biol. Chem., 49, 1313-1320.
[Woodward 1982] Woodward, J.R.; Fincher, G.B. Purification and chemical properties of two 1,3;1,4-beta-glucan endohydrolases from germinating barley (1982), Eur. J. Biochem., 121, 663-669.
[Borriss 1981a] Borriss, R. Purification and characterization of an extracellular beta-glucanase from Bacillus IMET B 376 (1981), Z. Allg. Mikrobiol., 21, 7-17.
[Borriss 1981b] Borriss, R.; Zemek, J. beta-1,3-1,4-Glucanase in sporenbildenden Mikroorganismen. IV. Eigenschaften einiger Bacillus-beta-Glucan-Hydrolasen (1981), Zentralbl. Bakteriol. Parasitenkd. Infektionskr. Hyg. , Abt. II, 136, 63-69.
[Suzuki 1976] Suzuki, H.; Kaneko, T. Degradation of barley glucan and lichenan by a Bacillus pumilus enzyme (1976), Agric. Biol. Chem., 40, 577-586.
[Borriss 1989] Borriss, R.; Olsen, O.; Thomsen, K.K.; von Wettstein, D. Hybrid Bacillus endo-(1-3,1-4)-beta-glucanases: construction of recombinant genes and molecular properties of the gene products (1989), Carlsberg Res. Commun., 54, 41-54.
[Chen 1997] Chen, H.; Li, X.L.; Ljungdahl, L.G. Sequencing of a 1,3-1,4-beta-D-glucanase (lichenase) from the anaerobic fungus Orpinomyces strain PC-2: properties of the enzyme expressed in Escherichia coli and evidence that the gene has a bacterial origin (1997), J. Bacteriol., 179, 6028-6034.
[Akiyama 1998] Akiyama, T.; Kaku, H.; Shibuya, N. Purification, characterization and NH2-terminal sequencing of an endo-(1->3,1->4)-beta-glucanase from rice (Oryza sativa L.) bran (1998), Plant Sci., 134, 3-10.
[Jensen 1996] Jensen, L.G.; Olsen, O.; Kops, O.; Wolf, N.; Thomsen, K.K.; von Wettstein, D. Transgenic barley expressing a protein-engineered, thermostable (1,3-1,4)-beta-glucanase during germination (1996), Proc. Natl. Acad. Sci. USA, 93, 3487-3491.
[Lai 1993] Lai, D.M.L.; Hoj, P.B.; Fincher, G.B. Purification and characterization of (1->3,1->4)-beta-glucan endohydrolases from germinated wheat (Triticum aestivum) (1993), Plant Mol. Biol., 22, 847-859.
[Louw 1993] Louw, M.E.; Reid, S.J. Characterization, cloning and sequencing of a thermostable endo-(1,3-1,4)beta-glucanase-encoding gene from an alkalophilic Bacillus brevis (1993), Appl. Microbiol. Biotechnol., 38, 507-513.
[Olsen 1991] Olsen, O.; Borrisss, R.; Simon, O.; Thomsen, K.K. Hybrid Bacillus (1-3,1-4)-beta-glucanases: engineering thermostable enzymes by construction of hybrid genes (1991), Mol. Gen. Genet., 225, 177-185.
[Schimming 1991] Schimming, S.; Schwarz, W.H.; Staudenbauer, W.L. Properties of a thermoactive beta-1,3-1,4-glucanase (lichenase) from Clostridium thermocellum expressed in Escherichia coli (1991), Biochem. Biophys. Res. Commun., 177, 447-452.
[Stewart 2001] Stewart, R.J.; Varghese, J.N.; Garrett, T.P.J.; Hoj, P.B.; Fincher, G.B. Mutant barley (1-3,1-4)-beta-glucan endohydrolases with enhanced thermostability (2001), Protein Eng., 14, 245-253.
[Wen 2005] Wen, T.N.; Chen, J.L.; Lee, S.H.; Yang, N.S.; Shyur, L.F. A truncated Fibrobacter succinogenes 1,3-1,4-beta-D-glucanase with improved enzymatic activity and thermotolerance (2005), Biochemistry, 44, 9197-9205.
[Teng 2006] Teng, D.; Wang, J.H.; Fan, Y.; Yang, Y.L.; Tian, Z.G.; Luo, J.; Yang, G.P.; Zhang, F. Cloning of beta-1,3-1,4-glucanase gene from Bacillus licheniformis EGW039 (CGMCC 0635) and its expression in Escherichia coli BL21 (DE3) (2006), Appl. Microbiol. Biotechnol., 72, 705-712.
[Cho 2006] Cho, K.M.; Hong, S.Y.; Lee, S.M.; Kim, Y.H.; Kahng, G.G.; Kim, H.; Yun, H.D. A cel44C-man26A gene of endophytic Paenibacillus polymyxa GS01 has multi-glycosyl hydrolases in two catalytic domains (2006), Appl. Microbiol. Biotechnol., 73, 618-630.
[Teng 2007] Teng, D.; Fan, Y.; Yang, Y.L.; Tian, Z.G.; Luo, J.; Wang, J.H. Codon optimization of Bacillus licheniformis beta-1,3-1,4-glucanase gene and its expression in Pichia pastoris (2007), Appl. Microbiol. Biotechnol., 74, 1074-1083.
[Liu 2007] Liu, J.R.; Yu, B.; Zhao, X.; Cheng, K.J. Coexpression of rumen microbial beta-glucanase and xylanase genes in Lactobacillus reuteri (2007), Appl. Microbiol. Biotechnol., 77, 117-124.
[Anish 2007] Anish, R.; Rao, M. Biochemical characterization of a novel beta-1-3, 1-4 glucan 4-glucanohydrolase from Thermomonospora sp. having a single active site for lichenan and xylan (2007), Biochimie, 89, 1489-1497.
[Celestino 2006] Celestino, K.R.; Cunha, R.B.; Felix, C.R. Characterization of a beta-glucanase produced by Rhizopus microsporus var. microsporus, and its potential for application in the brewing industry (2006), BMC Biochem., 7, 23.
[Fu 2008] Fu, L.L.; Xu, Z.R.; Shuai, J.B.; Hu, C.X.; Dai, W.; Li, W.F. High-level secretion of a chimeric thermostable lichenase from Bacillus subtilis by screening of site-mutated signal peptides with structural alterations (2008), Curr. Microbiol., 56, 287-292.
[Beckmann 2006] Beckmann, L.; Simon, O.; Vahjen, W. Isolation and identification of mixed linked beta-glucan degrading bacteria in the intestine of broiler chickens and partial characterization of respective 1,3-1,4-beta-glucanase activities (2006), J. Basic Microbiol., 46, 175-185.
[Wang 2007] Wang, J.; Ruan, H.; Zhang, H.; Zhang, Q.; Zhang, H.; He, G.; Shen, S. Characterization of a thermostable and acidic-tolerable beta-glucanase from aerobic fungi Trichoderma koningii ZJU-T (2007), J. Food Sci., 72, C452-C456.
[Chen 2006] Chen, H.; Yan, X.; Liu, X.; Wang, M.; Huang, H.; Jia, X.; Wang, J. Purification and characterization of novel bifunctional xylanase, XynIII, isolated from Aspergillus niger A-25 (2006), J. Microbiol. Biotechnol., 16, 1132-1138.
[Apiraksakorn 2008] Apiraksakorn, J.; Nitisinprasert, S.; Levin, R.E. Grass degrading beta-1,3-1,4-D-glucanases from Bacillus subtilis GN156: purification and characterization of glucanase J1 and pJ2 possessing extremely acidic pI (2008), Appl. Biochem. Biotechnol., 149, 53-66.
[Yang 2008] Yang, S.; Qiaojuan, Y.; Jiang, Z.; Fan, G.; Wang, L. Biochemical characterization of a novel thermostable beta-1,3-1,4-glucanase (lichenase) from Paecilomyces thermophila (2008), J. Agric. Food Chem., 56, 5345-5351.
[Luo 2010] Luo, H.; Yang, J.; Yang, P.; Li, J.; Huang, H.; Shi, P.; Bai, Y.; Wang, Y.; Fan, Y.; Yao, B. Gene cloning and expression of a new acidic family 7 endo-beta-1,3-1,4-glucanase from the acidophilic fungus Bispora sp. MEY-1 (2010), Appl. Microbiol. Biotechnol., 85, 1015-1023.
[Hong 2009] Hong, M.R.; Kim, Y.S.; Joo, A.R.; Lee, J.K.; Kim, Y.S.; Oh, D.K. Purification and characterization of a thermostable beta-1,3-1,4-glucanase from Laetiporus sulphureus var. miniatus (2009), J. Microbiol. Biotechnol., 19, 818-822.
[Hua 2010] Hua, C.; Yan, Q.; Jiang, Z.; Li, Y.; Katrolia, P. High-level expression of a specific beta-1,3-1,4-glucanase from the thermophilic fungus Paecilomyces thermophila in Pichia pastoris (2010), Appl. Microbiol. Biotechnol., 88, 509-518.
[Huang 2012] Huang, J.W.; Cheng, Y.S.; Ko, T.P.; Lin, C.Y.; Lai, H.L.; Chen, C.C.; Ma, Y.; Zheng, Y.; Huang, C.H.; Zou, P.; Liu, J.R.; Guo, R.T. Rational design to improve thermostability and specific activity of the truncated Fibrobacter succinogenes 1,3-1,4-beta-D-glucanase (2012), Appl. Microbiol. Biotechnol., 94, 111-121.
[Jung 2010] Jung, Y.J.; Lee, Y.S.; Park, I.H.; Chandra, M.S.; Kim, K.K.; Choi, Y.L. Molecular cloning, purification and characterization of thermostable beta-1,3-1,4 glucanase from Bacillus subtilis A8-8 (2010), Indian J. Biochem. Biophys., 47, 203-210.
[Chen 2010] Chen, J.; Tsai, L.; Huang, H.; Shyur, L. Structural and catalytic roles of amino acid residues located at substrate-binding pocket in Fibrobacter succinogenes 1,3-1,4-beta-D-glucanase (2010), Proteins Struct. Funct. Bioinform., 78, 2820-2830.
[Chang 2011] Chang, L.; Ding, M.; Bao, L.; Chen, Y.; Zhou, J.; Lu, H. Characterization of a bifunctional xylanase/endoglucanase from yak rumen microorganisms (2011), Appl. Microbiol. Biotechnol., 90, 1933-1942.
[Zhang 2014] Zhang, L.; Zhao, P.; Chen, C.C.; Huang, C.H.; Ko, T.P.; Zheng, Y.; Guo, R.T. Preliminary X-ray diffraction analysis of a thermophilic beta-1,3-1,4-glucanase from Clostridium thermocellum (2014), Acta Crystallogr. Sect. F, 70, 946-948.
[van Lieshout 2012] van Lieshout, J.F.; Perez Gutierrez, O.N.; Vroom, W.; Planas, A.; de Vos, W.M.; van der Oost, J.; Koutsopoulos, S. Thermal stabilization of an endoglucanase by cyclization (2012), Appl. Biochem. Biotechnol., 167, 2039-2053.
[Mao 2013] Mao, S.; Lu, Z.; Zhang, C.; Lu, F.; Bie, X. Purification, characterization, and heterologous expression of a thermostable beta-1,3-1,4-glucanase from Bacillus altitudinis YC-9 (2013), Appl. Biochem. Biotechnol., 169, 960-975.
[Luo 2014] Luo, Z.; Gao, Q.; Li, X.; Bao, J. Cloning of LicB from Clostridium thermocellum and its efficient secretive expression of thermostable beta-1,3-1,4-glucanase (2014), Appl. Biochem. Biotechnol., 173, 562-570.
[Wang 2014] Wang, J.; Niu, C.; Liu, X.; Chen, X.; Li, Q. Characterization of a new 1,3-1,4-beta-glucanase gene from Bacillus tequilensis CGX5-1 (2014), Appl. Biochem. Biotechnol., 173, 826-837.
[Hung 2012] Hung, Y.L.; Chen, H.J.; Liu, J.C.; Chen, Y.C. Catalytic efficiency diversification of duplicate beta-1,3-1,4-glucanases from Neocallimastix patriciarum J11 (2012), Appl. Environ. Microbiol., 78, 4294-4300.
[Cheng 2014a] Cheng, Y.S.; Huang, C.H.; Chen, C.C.; Huang, T.Y.; Ko, T.P.; Huang, J.W.; Wu, T.H.; Liu, J.R.; Guo, R.T. Structural and mutagenetic analyses of a 1,3-1,4-beta-glucanase from Paecilomyces thermophila (2014), Biochim. Biophys. Acta, 1844, 366-373.
[Tyurin 2015] Tyurin, A.; Sadovskaya, N.; Nikiforova, K.; Mustafaev, O.; Komakhin, R.; Fadeev, V.; Goldenkova-Pavlova, I. Clostridium thermocellum thermostable lichenase with circular permutations and modifications in the N-terminal region retains its activity and thermostability (2015), Biochim. Biophys. Acta, 1854, 10-19.
[Masilamani 2013] Masilamani, R.; Sharma, O.P.; Muthuvel, S.K.; Natarajan, S. Cloning, expression of beta-1,3-1,4 glucanase from Bacillus subtilis SU40 and the effect of calcium ion on the stability of recombinant enzyme: in vitro and in silico analysis (2013), Bioinformation, 9, 958-962.
[Kim 2013] Kim, Y.R.; Kim, E.Y.; Lee, J.M.; Kim, J.K.; Kong, I.S. Characterisation of a novel Bacillus sp. SJ-10 beta-1,3-1,4-glucanase isolated from jeotgal, a traditional Korean fermented fish (2013), Bioprocess Biosyst. Eng., 36, 721-727.
[Niu 2014] Niu, C.; Zhu, L.; Wang, J.; Li, Q. Simultaneous enhanced catalytic activity and thermostability of a 1,3-1,4-beta-glucanase from Bacillus amyloliqueformis by chemical modification of lysine residues (2014), Biotechnol. Lett., 36, 2453-2460.
[Cheng 2014b] Cheng, R.; Xu, L.; Wang, S.; Wang, Y.; Zhang, J. Recombinant expression and characterization of an acid-, alkali- and salt-tolerant beta-1,3-1,4-glucanase from Paenibacillus sp. S09 (2014), Biotechnol. Lett., 36, 797-803.
[Na 2015] Na, H.B.; Jung, W.K.; Jeong, Y.S.; Kim, H.J.; Kim, S.K.; Kim, J.; Yun, H.D.; Lee, J.K.; Kim, H. Characterization of a GH family 8 beta-1,3-1,4-glucanase with distinctive broad substrate specificity from Paenibacillus sp. X4 (2015), Biotechnol. Lett., 37, 643-655.
[Elgharbi 2013] Elgharbi, F.; Hmida-Sayari, A.; Sahnoun, M.; Kammoun, R.; Jlaeil, L.; Hassairi, H.; Bejar, S. Purification and biochemical characterization of a novel thermostable lichenase from Aspergillus niger US368 (2013), Carbohydr. Polym., 98, 967-975.
[Tang 2012] Tang, Y.; Yang, S.; Yan, Q.; Zhou, P.; Cui, J.; Jiang, Z. Purification and characterization of a novel beta-1,3-1,4-glucanase (lichenase) from thermophilic Rhizomucor miehei with high specific activity and its gene sequence (2012), J. Agric. Food Chem., 60, 2354-2361.
[Labourel 2014] Labourel, A.; Jam, M.; Jeudy, A.; Hehemann, J.H.; Czjzek, M.; Michel, G. The beta-glucanase ZgLamA from Zobellia galactanivorans evolved a bent active site adapted for efficient degradation of algal laminarin (2014), J. Biol. Chem., 289, 2027-2042.
[Jia 2012] Jia, H.; Li, Y.; Liu, Y.; Yan, Q.; Yang, S.; Jiang, Z. Engineering a thermostable beta-1,3-1,4-glucanase from Paecilomyces thermophila to improve catalytic efficiency at acidic pH (2012), J. Biotechnol., 159, 50-55.
[Yang 2014] Yang, S.; Xiong, H.; Yan, Q.; Yang, H.; Jiang, Z. Purification and characterization of a novel alkaline beta-1,3-1,4-glucanase (lichenase) from thermophilic fungus Malbranchea cinnamomea (2014), J. Ind. Microbiol. Biotechnol., 41, 1487-1495.
[Kim 2014] Kim, S.Y.; Oh, D.B.; Kwon, O. Characterization of a lichenase isolated from soil metagenome (2014), J. Microbiol. Biotechnol., 24, 1699-1706.
[Chaari 2012] Chaari, F.; Bhiri, F.; Blibech, M.; Maktouf, S.; Ellouz-Chaabouni, S.; Ellouz-Ghorbel, R. Potential application of two thermostable lichenases from a newly isolated Bacillus licheniformis UEB CF: purification and characterization (2012), Process Biochem., 47, 509-516.
[Chaari 2014] Chaari, F.; Belghith-Fendri, L.; Blibech, M.; Driss, D.; Ellouzi, S.; Sameh, M.; Ellouz-Chaabouni, S. Biochemical characterization of a lichenase from Penicillium occitanis Pol6 and its potential application in the brewing industry (2014), Process Biochem., 49, 1040-1046.
[Liu 2012] Liu, W.; Lin, Y.; Jeng, W.; Chen, J.; Wang, A.; Shyur, L. Engineering of dual-functional hybrid glucanases (2012), Protein Eng. Des. Sel., 25, 771-780.
[Furtado 2013] Furtado, G.; Ribeiro, L.; Lourenzoni, M.; Ward, R. A designed bifunctional laccase/beta-1,3-1,4-glucanase enzyme shows synergistic sugar release from milled sugarcane bagasse (2013), Protein Eng. Des. Sel., 26, 15-23.
[Pei 2015] Pei, H.; Guo, X.; Yang, W.; Lv, J.; Chen, Y.; Cao, Y. Directed evolution of a beta-1,3-1,4-glucanase from Bacillus subtilis MA139 for improving thermal stability and other characteristics (2015), J. Basic Microbiol., 55, 869-878.
[Lafond 2016] Lafond, M.; Sulzenbacher, G.; Freyd, T.; Henrissat, B.; Berrin, J.G.; Garron, M.L. The quaternary structure of a glycoside hydrolase dictates specificity toward beta-glucans (2016), J. Biol. Chem., 291, 7183-7194.
[Mao 2016a] Mao, S.; Gao, P.; Lu, Z.; Lu, F.; Zhang, C.; Zhao, H.; Bie, X. Engineering of a thermostable beta-1,3-1,4-glucanase from Bacillus altitudinis YC-9 to improve its catalytic efficiency (2016), J. Sci. Food Agric., 96, 109-115.
[Fernandes 2016] Fernandes, V.; Costa, M.; Ribeiro, T.; Serrano, L.; Cardoso, V.; Santos, H.; Lordelo, M.; Ferreira, L.; Fontes, C. 1,3-1,4-beta-Glucanases and not 1,4-beta-glucanases improve the nutritive value of barley-based diets for broilers (2016), Anim. Feed Sci. Technol., 211, 153-163 .
[Baek 2017] Baek, S.C.; Ho, T.H.; Lee, H.W.; Jung, W.K.; Gang, H.S.; Kang, L.W.; Kim, H. Improvement of enzyme activity of beta-1,3-1,4-glucanase from Paenibacillus sp. X4 by error-prone PCR and structural insights of mutated residues (2017), Appl. Microbiol. Biotechnol., 101, 4073-4083 .
[Gao 2016] Gao, Z. Purification and characterization of a novel lichenase from Bacillus licheniformis GZ-2 (2016), Biotechnol. Appl. Biochem., 63, 249-256 .
[Zhang 2017] Zhang, B.; Liu, Y.; Yang, H.; Yan, Q.; Yang, S.; Jiang, Z.Q.; Li, S. Biochemical properties and application of a novel beta-1,3-1,4-glucanase from Paenibacillus barengoltzii (2017), Food Chem., 234, 68-75 .
[Elgharbi 2017] Elgharbi, F.; Ben Hlima, H.; Ameri, R.; Bejar, S.; Hmida-Sayari, A. A trimeric and thermostable lichenase from B. pumilus US570 strain Biochemical and molecular characterization (2017), Int. J. Biol. Macromol., 95, 273-280 .
[Niu 2016a] Niu, Q.; Zhang, G.; Zhang, L.; Ma, Y.; Shi, Q.; Fu, W. Purification and characterization of a thermophilic 1,3-1,4-beta-glucanase from Bacillus methylotrophicus S2 isolated from booklice (2016), J. Biosci. Bioeng., 121, 503-508 .
[Mao 2016b] Mao, S.; Gao, P.; Lu, Z.; Lu, F.; Zhang, C.; Zhao, H.; Bie, X. Engineering of a thermostable beta-1,3-1,4-glucanase from Bacillus altitudinis YC-9 to improve its catalytic efficiency (2016), J. Sci. Food Agric., 96, 109-115 .
[Niu 2016b] Niu, C.; Zhu, L.; Xu, X.; Li, Q. Rational design of disulfide bonds increases thermostability of a mesophilic 1,3-1,4-beta-glucanase from Bacillus terquilensis (2016), PLoS ONE, 11, e0154036 .
[Khan 2007] Khan, M.; Akbar, M.; Kitaoka, M.; Hayashi, K. A unique thermostable lichenase from Thermotoga maritima MSB8 with divergent substrate specificity (2007), Indian J. Biotechnol., 6, 315-320 .
[Goldenkova-Pavlova 2018] Goldenkova-Pavlova, I.V.; Tyurin, A.A.; Mustafaev, O.N. The features that distinguish lichenases from other polysaccharide-hydrolyzing enzymes and the relevance of lichenases for biotechnological applications (2018), Appl. Microbiol. Biotechnol., 102, 3951-3965 .
[Yan 2018] Yan, Q.; Yang, H.; Jiang, Z.; Liu, E.; Yang, S. A novel thermostable beta-1,3-1,4-glucanase from Thermoascus aurantiacus and its application in oligosaccharide production from oat bran (2018), Carbohydr. Res., 469, 31-37 .
[Ali 2019] Ali, B.; Yi, Z.; Fang, Y.; Chen, L.; He, K.; Liu, D.; Luo, H.; Zhao, D.; Zheng, J.; He, H.; Jin, Y.; Zhao, H. Characterization of a fungal thermostable endoglucanase from Chinese Nong-flavor daqu by metatranscriptomic method (2019), Int. J. Biol. Macromol., 121, 183-190 .
[Chaari 2019] Chaari, F.; Chaabouni, S.E. Fungal beta-1,3-1,4-glucanases production, proprieties and biotechnological applications (2019), J. Sci. Food. Agric., 99, 2657-2664 .
[Bernardi 2018] Bernardi, A.V.; de Gouvea, P.F.; Gerolamo, L.E.; Yonamine, D.K.; de Lourdes de Lima Balico, L.; Uyemura, S.A.; Dinamarco, T.M. Functional characterization of GH7 endo-1,4-beta-glucanase from Aspergillus fumigatus and its potential industrial application (2018), Protein Expr. Purif., 150, 1-11 .
[Schroeder 2018] Schroeder, C.; Burkhardt, C.; Busch, P.; Schirrmacher, G.; Claren, J.; Antranikian, G. Characterization of a theme C glycoside hydrolase family 9 endo-beta-glucanase from a biogas reactor metagenome (2018), Protein J., 37, 454-460 .
[Yuan 2020] Yuan, Y.; Zhang, X.; Zhang, H.; Wang, W.; Zhao, X.; Gao, J.; Zhou, Y. Degradative GH5 beta-1,3-1,4-glucanase PpBglu5A for glucan in Paenibacillus polymyxa KF-1 (2020), Process Biochem., 98, 183-192.